Curated chemical-gene interactions, Comparative Toxicogenomics Database (part 6 of 16)
Organism: Mus musculus

- [the compound co-treated with 2,5,2',5'-tetrachlorobiphenyl co-treated with 2,4,5,2',5'-pentachlorobiphenyl co-treated with 2,2',3',4,4',5-hexachlorobiphenyl co-treated with 2,4,5,2',4',5'-hexachlorobiphenyl co-treated with PCB 180] results in decreased expression of FRMPD4 mRNA (PMID 25510870)
- [the compound co-treated with 2,5,2',5'-tetrachlorobiphenyl co-treated with 2,4,5,2',5'-pentachlorobiphenyl co-treated with 2,2',3',4,4',5-hexachlorobiphenyl co-treated with 2,4,5,2',4',5'-hexachlorobiphenyl co-treated with PCB 180] results in decreased expression of FRY mRNA (PMID 25510870)
- [the compound co-treated with 2,5,2',5'-tetrachlorobiphenyl co-treated with 2,4,5,2',5'-pentachlorobiphenyl co-treated with 2,2',3',4,4',5-hexachlorobiphenyl co-treated with 2,4,5,2',4',5'-hexachlorobiphenyl co-treated with PCB 180] results in increased expression of FRYL mRNA (PMID 25510870)
- [the compound co-treated with 2,5,2',5'-tetrachlorobiphenyl co-treated with 2,4,5,2',5'-pentachlorobiphenyl co-treated with 2,2',3',4,4',5-hexachlorobiphenyl co-treated with 2,4,5,2',4',5'-hexachlorobiphenyl co-treated with PCB 180] results in increased expression of FTSJ1 mRNA (PMID 25510870)
- [the compound co-treated with 2,5,2',5'-tetrachlorobiphenyl co-treated with 2,4,5,2',5'-pentachlorobiphenyl co-treated with 2,2',3',4,4',5-hexachlorobiphenyl co-treated with 2,4,5,2',4',5'-hexachlorobiphenyl co-treated with PCB 180] results in decreased expression of FUOM mRNA (PMID 25510870)
- [the compound co-treated with 2,5,2',5'-tetrachlorobiphenyl co-treated with 2,4,5,2',5'-pentachlorobiphenyl co-treated with 2,2',3',4,4',5-hexachlorobiphenyl co-treated with 2,4,5,2',4',5'-hexachlorobiphenyl co-treated with PCB 180] results in decreased expression of FUT7 mRNA (PMID 25510870)
- [the compound co-treated with 2,5,2',5'-tetrachlorobiphenyl co-treated with 2,4,5,2',5'-pentachlorobiphenyl co-treated with 2,2',3',4,4',5-hexachlorobiphenyl co-treated with 2,4,5,2',4',5'-hexachlorobiphenyl co-treated with PCB 180] results in decreased expression of FXYD1 mRNA (PMID 25510870)
- [the compound co-treated with 2,5,2',5'-tetrachlorobiphenyl co-treated with 2,4,5,2',5'-pentachlorobiphenyl co-treated with 2,2',3',4,4',5-hexachlorobiphenyl co-treated with 2,4,5,2',4',5'-hexachlorobiphenyl co-treated with PCB 180] results in increased expression of G2E3 mRNA (PMID 25510870)
- [the compound co-treated with 2,5,2',5'-tetrachlorobiphenyl co-treated with 2,4,5,2',5'-pentachlorobiphenyl co-treated with 2,2',3',4,4',5-hexachlorobiphenyl co-treated with 2,4,5,2',4',5'-hexachlorobiphenyl co-treated with PCB 180] results in decreased expression of GAA mRNA (PMID 25510870)
- [the compound co-treated with 2,5,2',5'-tetrachlorobiphenyl co-treated with 2,4,5,2',5'-pentachlorobiphenyl co-treated with 2,2',3',4,4',5-hexachlorobiphenyl co-treated with 2,4,5,2',4',5'-hexachlorobiphenyl co-treated with PCB 180] results in increased expression of GABPB1 mRNA (PMID 25510870)
- [the compound co-treated with 2,5,2',5'-tetrachlorobiphenyl co-treated with 2,4,5,2',5'-pentachlorobiphenyl co-treated with 2,2',3',4,4',5-hexachlorobiphenyl co-treated with 2,4,5,2',4',5'-hexachlorobiphenyl co-treated with PCB 180] results in decreased expression of GABRP mRNA (PMID 25510870)
- [the compound co-treated with 2,5,2',5'-tetrachlorobiphenyl co-treated with 2,4,5,2',5'-pentachlorobiphenyl co-treated with 2,2',3',4,4',5-hexachlorobiphenyl co-treated with 2,4,5,2',4',5'-hexachlorobiphenyl co-treated with PCB 180] results in decreased expression of GADL1 mRNA (PMID 25510870)
- [the compound co-treated with 2,5,2',5'-tetrachlorobiphenyl co-treated with 2,4,5,2',5'-pentachlorobiphenyl co-treated with 2,2',3',4,4',5-hexachlorobiphenyl co-treated with 2,4,5,2',4',5'-hexachlorobiphenyl co-treated with PCB 180] results in decreased expression of GALNS mRNA (PMID 25510870)
- [the compound co-treated with 2,5,2',5'-tetrachlorobiphenyl co-treated with 2,4,5,2',5'-pentachlorobiphenyl co-treated with 2,2',3',4,4',5-hexachlorobiphenyl co-treated with 2,4,5,2',4',5'-hexachlorobiphenyl co-treated with PCB 180] results in decreased expression of GALNT15 mRNA (PMID 25510870)
- [the compound co-treated with 2,5,2',5'-tetrachlorobiphenyl co-treated with 2,4,5,2',5'-pentachlorobiphenyl co-treated with 2,2',3',4,4',5-hexachlorobiphenyl co-treated with 2,4,5,2',4',5'-hexachlorobiphenyl co-treated with PCB 180] results in decreased expression of GALNT17 mRNA (PMID 25510870)
- [the compound co-treated with 2,5,2',5'-tetrachlorobiphenyl co-treated with 2,4,5,2',5'-pentachlorobiphenyl co-treated with 2,2',3',4,4',5-hexachlorobiphenyl co-treated with 2,4,5,2',4',5'-hexachlorobiphenyl co-treated with PCB 180] results in decreased expression of GALNTL6 mRNA (PMID 25510870)
- [the compound co-treated with 2,5,2',5'-tetrachlorobiphenyl co-treated with 2,4,5,2',5'-pentachlorobiphenyl co-treated with 2,2',3',4,4',5-hexachlorobiphenyl co-treated with 2,4,5,2',4',5'-hexachlorobiphenyl co-treated with PCB 180] results in increased expression of GALR1 mRNA (PMID 25510870)
- [the compound co-treated with 2,5,2',5'-tetrachlorobiphenyl co-treated with 2,4,5,2',5'-pentachlorobiphenyl co-treated with 2,2',3',4,4',5-hexachlorobiphenyl co-treated with 2,4,5,2',4',5'-hexachlorobiphenyl co-treated with PCB 180] results in decreased expression of GAPDHS mRNA (PMID 25510870)
- [the compound co-treated with 2,5,2',5'-tetrachlorobiphenyl co-treated with 2,4,5,2',5'-pentachlorobiphenyl co-treated with 2,2',3',4,4',5-hexachlorobiphenyl co-treated with 2,4,5,2',4',5'-hexachlorobiphenyl co-treated with PCB 180] results in increased expression of GAR1 mRNA (PMID 25510870)
- [the compound co-treated with 2,5,2',5'-tetrachlorobiphenyl co-treated with 2,4,5,2',5'-pentachlorobiphenyl co-treated with 2,2',3',4,4',5-hexachlorobiphenyl co-treated with 2,4,5,2',4',5'-hexachlorobiphenyl co-treated with PCB 180] results in decreased expression of GARNL3 mRNA (PMID 25510870)
- [the compound co-treated with 2,5,2',5'-tetrachlorobiphenyl co-treated with 2,4,5,2',5'-pentachlorobiphenyl co-treated with 2,2',3',4,4',5-hexachlorobiphenyl co-treated with 2,4,5,2',4',5'-hexachlorobiphenyl co-treated with PCB 180] results in decreased expression of GAS7 mRNA (PMID 25510870)
- [the compound co-treated with 2,5,2',5'-tetrachlorobiphenyl co-treated with 2,4,5,2',5'-pentachlorobiphenyl co-treated with 2,2',3',4,4',5-hexachlorobiphenyl co-treated with 2,4,5,2',4',5'-hexachlorobiphenyl co-treated with PCB 180] results in increased expression of GATA1 mRNA (PMID 25510870)
- [the compound co-treated with 2,5,2',5'-tetrachlorobiphenyl co-treated with 2,4,5,2',5'-pentachlorobiphenyl co-treated with 2,2',3',4,4',5-hexachlorobiphenyl co-treated with 2,4,5,2',4',5'-hexachlorobiphenyl co-treated with PCB 180] results in increased expression of GATA3 mRNA (PMID 25510870)
- [the compound co-treated with 2,5,2',5'-tetrachlorobiphenyl co-treated with 2,4,5,2',5'-pentachlorobiphenyl co-treated with 2,2',3',4,4',5-hexachlorobiphenyl co-treated with 2,4,5,2',4',5'-hexachlorobiphenyl co-treated with PCB 180] results in decreased expression of GATAD1 mRNA (PMID 25510870)
- [the compound co-treated with 2,5,2',5'-tetrachlorobiphenyl co-treated with 2,4,5,2',5'-pentachlorobiphenyl co-treated with 2,2',3',4,4',5-hexachlorobiphenyl co-treated with 2,4,5,2',4',5'-hexachlorobiphenyl co-treated with PCB 180] results in increased expression of GBP4 mRNA (PMID 25510870)
- [the compound co-treated with 2,5,2',5'-tetrachlorobiphenyl co-treated with 2,4,5,2',5'-pentachlorobiphenyl co-treated with 2,2',3',4,4',5-hexachlorobiphenyl co-treated with 2,4,5,2',4',5'-hexachlorobiphenyl co-treated with PCB 180] results in decreased expression of GBX1 mRNA (PMID 25510870)
- [the compound co-treated with 2,5,2',5'-tetrachlorobiphenyl co-treated with 2,4,5,2',5'-pentachlorobiphenyl co-treated with 2,2',3',4,4',5-hexachlorobiphenyl co-treated with 2,4,5,2',4',5'-hexachlorobiphenyl co-treated with PCB 180] results in increased expression of GDAP10 mRNA (PMID 25510870)
- [the compound co-treated with 2,5,2',5'-tetrachlorobiphenyl co-treated with 2,4,5,2',5'-pentachlorobiphenyl co-treated with 2,2',3',4,4',5-hexachlorobiphenyl co-treated with 2,4,5,2',4',5'-hexachlorobiphenyl co-treated with PCB 180] results in decreased expression of GDF6 mRNA (PMID 25510870)
- [the compound co-treated with 2,5,2',5'-tetrachlorobiphenyl co-treated with 2,4,5,2',5'-pentachlorobiphenyl co-treated with 2,2',3',4,4',5-hexachlorobiphenyl co-treated with 2,4,5,2',4',5'-hexachlorobiphenyl co-treated with PCB 180] results in increased expression of GDPD5 mRNA (PMID 25510870)
- [the compound co-treated with 2,5,2',5'-tetrachlorobiphenyl co-treated with 2,4,5,2',5'-pentachlorobiphenyl co-treated with 2,2',3',4,4',5-hexachlorobiphenyl co-treated with 2,4,5,2',4',5'-hexachlorobiphenyl co-treated with PCB 180] results in increased expression of GDPGP1 mRNA (PMID 25510870)
- [the compound co-treated with 2,5,2',5'-tetrachlorobiphenyl co-treated with 2,4,5,2',5'-pentachlorobiphenyl co-treated with 2,2',3',4,4',5-hexachlorobiphenyl co-treated with 2,4,5,2',4',5'-hexachlorobiphenyl co-treated with PCB 180] results in increased expression of GEMIN6 mRNA (PMID 25510870)
- [the compound co-treated with 2,5,2',5'-tetrachlorobiphenyl co-treated with 2,4,5,2',5'-pentachlorobiphenyl co-treated with 2,2',3',4,4',5-hexachlorobiphenyl co-treated with 2,4,5,2',4',5'-hexachlorobiphenyl co-treated with PCB 180] results in decreased expression of GFOD1 mRNA (PMID 25510870)
- [the compound co-treated with 2,5,2',5'-tetrachlorobiphenyl co-treated with 2,4,5,2',5'-pentachlorobiphenyl co-treated with 2,2',3',4,4',5-hexachlorobiphenyl co-treated with 2,4,5,2',4',5'-hexachlorobiphenyl co-treated with PCB 180] results in increased expression of GFRA2 mRNA (PMID 25510870)
- [the compound co-treated with 2,5,2',5'-tetrachlorobiphenyl co-treated with 2,4,5,2',5'-pentachlorobiphenyl co-treated with 2,2',3',4,4',5-hexachlorobiphenyl co-treated with 2,4,5,2',4',5'-hexachlorobiphenyl co-treated with PCB 180] results in decreased expression of GGACT mRNA (PMID 25510870)
- [the compound co-treated with 2,5,2',5'-tetrachlorobiphenyl co-treated with 2,4,5,2',5'-pentachlorobiphenyl co-treated with 2,2',3',4,4',5-hexachlorobiphenyl co-treated with 2,4,5,2',4',5'-hexachlorobiphenyl co-treated with PCB 180] results in decreased expression of GGNBP1 mRNA (PMID 25510870)
- [the compound co-treated with 2,5,2',5'-tetrachlorobiphenyl co-treated with 2,4,5,2',5'-pentachlorobiphenyl co-treated with 2,2',3',4,4',5-hexachlorobiphenyl co-treated with 2,4,5,2',4',5'-hexachlorobiphenyl co-treated with PCB 180] results in decreased expression of GGT6 mRNA (PMID 25510870)
- [the compound co-treated with 2,5,2',5'-tetrachlorobiphenyl co-treated with 2,4,5,2',5'-pentachlorobiphenyl co-treated with 2,2',3',4,4',5-hexachlorobiphenyl co-treated with 2,4,5,2',4',5'-hexachlorobiphenyl co-treated with PCB 180] results in increased expression of GIMAP8 mRNA (PMID 25510870)
- [the compound co-treated with 2,5,2',5'-tetrachlorobiphenyl co-treated with 2,4,5,2',5'-pentachlorobiphenyl co-treated with 2,2',3',4,4',5-hexachlorobiphenyl co-treated with 2,4,5,2',4',5'-hexachlorobiphenyl co-treated with PCB 180] results in increased expression of GINS1 mRNA (PMID 25510870)
- [the compound co-treated with 2,5,2',5'-tetrachlorobiphenyl co-treated with 2,4,5,2',5'-pentachlorobiphenyl co-treated with 2,2',3',4,4',5-hexachlorobiphenyl co-treated with 2,4,5,2',4',5'-hexachlorobiphenyl co-treated with PCB 180] results in decreased expression of GIPC2 mRNA (PMID 25510870)
- [the compound co-treated with 2,5,2',5'-tetrachlorobiphenyl co-treated with 2,4,5,2',5'-pentachlorobiphenyl co-treated with 2,2',3',4,4',5-hexachlorobiphenyl co-treated with 2,4,5,2',4',5'-hexachlorobiphenyl co-treated with PCB 180] results in increased expression of GLCE mRNA (PMID 25510870)
- [the compound co-treated with 2,5,2',5'-tetrachlorobiphenyl co-treated with 2,4,5,2',5'-pentachlorobiphenyl co-treated with 2,2',3',4,4',5-hexachlorobiphenyl co-treated with 2,4,5,2',4',5'-hexachlorobiphenyl co-treated with PCB 180] results in increased expression of GLI2 mRNA (PMID 25510870)
- [the compound co-treated with 2,5,2',5'-tetrachlorobiphenyl co-treated with 2,4,5,2',5'-pentachlorobiphenyl co-treated with 2,2',3',4,4',5-hexachlorobiphenyl co-treated with 2,4,5,2',4',5'-hexachlorobiphenyl co-treated with PCB 180] results in decreased expression of GLS mRNA (PMID 25510870)
- [the compound co-treated with 2,5,2',5'-tetrachlorobiphenyl co-treated with 2,4,5,2',5'-pentachlorobiphenyl co-treated with 2,2',3',4,4',5-hexachlorobiphenyl co-treated with 2,4,5,2',4',5'-hexachlorobiphenyl co-treated with PCB 180] results in decreased expression of GLT1D1 mRNA (PMID 25510870)
- [the compound co-treated with 2,5,2',5'-tetrachlorobiphenyl co-treated with 2,4,5,2',5'-pentachlorobiphenyl co-treated with 2,2',3',4,4',5-hexachlorobiphenyl co-treated with 2,4,5,2',4',5'-hexachlorobiphenyl co-treated with PCB 180] results in decreased expression of GLTP mRNA (PMID 25510870)
- [the compound co-treated with 2,5,2',5'-tetrachlorobiphenyl co-treated with 2,4,5,2',5'-pentachlorobiphenyl co-treated with 2,2',3',4,4',5-hexachlorobiphenyl co-treated with 2,4,5,2',4',5'-hexachlorobiphenyl co-treated with PCB 180] results in increased expression of GMEB1 mRNA (PMID 25510870)
- [the compound co-treated with 2,5,2',5'-tetrachlorobiphenyl co-treated with 2,4,5,2',5'-pentachlorobiphenyl co-treated with 2,2',3',4,4',5-hexachlorobiphenyl co-treated with 2,4,5,2',4',5'-hexachlorobiphenyl co-treated with PCB 180] results in decreased expression of GMPPA mRNA (PMID 25510870)
- [the compound co-treated with 2,5,2',5'-tetrachlorobiphenyl co-treated with 2,4,5,2',5'-pentachlorobiphenyl co-treated with 2,2',3',4,4',5-hexachlorobiphenyl co-treated with 2,4,5,2',4',5'-hexachlorobiphenyl co-treated with PCB 180] results in increased expression of GMPS mRNA (PMID 25510870)
- [the compound co-treated with 2,5,2',5'-tetrachlorobiphenyl co-treated with 2,4,5,2',5'-pentachlorobiphenyl co-treated with 2,2',3',4,4',5-hexachlorobiphenyl co-treated with 2,4,5,2',4',5'-hexachlorobiphenyl co-treated with PCB 180] results in decreased expression of GNAL mRNA (PMID 25510870)
- [the compound co-treated with 2,5,2',5'-tetrachlorobiphenyl co-treated with 2,4,5,2',5'-pentachlorobiphenyl co-treated with 2,2',3',4,4',5-hexachlorobiphenyl co-treated with 2,4,5,2',4',5'-hexachlorobiphenyl co-treated with PCB 180] results in increased expression of GNB3 mRNA (PMID 25510870)
- [the compound co-treated with 2,5,2',5'-tetrachlorobiphenyl co-treated with 2,4,5,2',5'-pentachlorobiphenyl co-treated with 2,2',3',4,4',5-hexachlorobiphenyl co-treated with 2,4,5,2',4',5'-hexachlorobiphenyl co-treated with PCB 180] results in decreased expression of GNG13 mRNA (PMID 25510870)
- [the compound co-treated with 2,5,2',5'-tetrachlorobiphenyl co-treated with 2,4,5,2',5'-pentachlorobiphenyl co-treated with 2,2',3',4,4',5-hexachlorobiphenyl co-treated with 2,4,5,2',4',5'-hexachlorobiphenyl co-treated with PCB 180] results in decreased expression of GNG7 mRNA (PMID 25510870)
- [the compound co-treated with 2,5,2',5'-tetrachlorobiphenyl co-treated with 2,4,5,2',5'-pentachlorobiphenyl co-treated with 2,2',3',4,4',5-hexachlorobiphenyl co-treated with 2,4,5,2',4',5'-hexachlorobiphenyl co-treated with PCB 180] results in decreased expression of GNG8 mRNA (PMID 25510870)
- [the compound co-treated with 2,5,2',5'-tetrachlorobiphenyl co-treated with 2,4,5,2',5'-pentachlorobiphenyl co-treated with 2,2',3',4,4',5-hexachlorobiphenyl co-treated with 2,4,5,2',4',5'-hexachlorobiphenyl co-treated with PCB 180] results in increased expression of GPC2 mRNA (PMID 25510870)
- [the compound co-treated with 2,5,2',5'-tetrachlorobiphenyl co-treated with 2,4,5,2',5'-pentachlorobiphenyl co-treated with 2,2',3',4,4',5-hexachlorobiphenyl co-treated with 2,4,5,2',4',5'-hexachlorobiphenyl co-treated with PCB 180] results in decreased expression of GPC5 mRNA (PMID 25510870)
- [the compound co-treated with 2,5,2',5'-tetrachlorobiphenyl co-treated with 2,4,5,2',5'-pentachlorobiphenyl co-treated with 2,2',3',4,4',5-hexachlorobiphenyl co-treated with 2,4,5,2',4',5'-hexachlorobiphenyl co-treated with PCB 180] results in decreased expression of GPR137C mRNA (PMID 25510870)
- [the compound co-treated with 2,5,2',5'-tetrachlorobiphenyl co-treated with 2,4,5,2',5'-pentachlorobiphenyl co-treated with 2,2',3',4,4',5-hexachlorobiphenyl co-treated with 2,4,5,2',4',5'-hexachlorobiphenyl co-treated with PCB 180] results in decreased expression of GPR165 mRNA (PMID 25510870)
- [the compound co-treated with 2,5,2',5'-tetrachlorobiphenyl co-treated with 2,4,5,2',5'-pentachlorobiphenyl co-treated with 2,2',3',4,4',5-hexachlorobiphenyl co-treated with 2,4,5,2',4',5'-hexachlorobiphenyl co-treated with PCB 180] results in decreased expression of GPR37 mRNA (PMID 25510870)
- [the compound co-treated with 2,5,2',5'-tetrachlorobiphenyl co-treated with 2,4,5,2',5'-pentachlorobiphenyl co-treated with 2,2',3',4,4',5-hexachlorobiphenyl co-treated with 2,4,5,2',4',5'-hexachlorobiphenyl co-treated with PCB 180] results in decreased expression of GPR75 mRNA (PMID 25510870)
- [the compound co-treated with 2,5,2',5'-tetrachlorobiphenyl co-treated with 2,4,5,2',5'-pentachlorobiphenyl co-treated with 2,2',3',4,4',5-hexachlorobiphenyl co-treated with 2,4,5,2',4',5'-hexachlorobiphenyl co-treated with PCB 180] results in increased expression of GPR82 mRNA (PMID 25510870)
- [the compound co-treated with 2,5,2',5'-tetrachlorobiphenyl co-treated with 2,4,5,2',5'-pentachlorobiphenyl co-treated with 2,2',3',4,4',5-hexachlorobiphenyl co-treated with 2,4,5,2',4',5'-hexachlorobiphenyl co-treated with PCB 180] results in increased expression of GPR88 mRNA (PMID 25510870)
- [the compound co-treated with 2,5,2',5'-tetrachlorobiphenyl co-treated with 2,4,5,2',5'-pentachlorobiphenyl co-treated with 2,2',3',4,4',5-hexachlorobiphenyl co-treated with 2,4,5,2',4',5'-hexachlorobiphenyl co-treated with PCB 180] results in decreased expression of GPRC5B mRNA (PMID 25510870)
- [the compound co-treated with 2,5,2',5'-tetrachlorobiphenyl co-treated with 2,4,5,2',5'-pentachlorobiphenyl co-treated with 2,2',3',4,4',5-hexachlorobiphenyl co-treated with 2,4,5,2',4',5'-hexachlorobiphenyl co-treated with PCB 180] results in decreased expression of GPRC5C mRNA (PMID 25510870)
- [the compound co-treated with 2,5,2',5'-tetrachlorobiphenyl co-treated with 2,4,5,2',5'-pentachlorobiphenyl co-treated with 2,2',3',4,4',5-hexachlorobiphenyl co-treated with 2,4,5,2',4',5'-hexachlorobiphenyl co-treated with PCB 180] results in increased expression of GPRIN3 mRNA (PMID 25510870)
- [the compound co-treated with 2,5,2',5'-tetrachlorobiphenyl co-treated with 2,4,5,2',5'-pentachlorobiphenyl co-treated with 2,2',3',4,4',5-hexachlorobiphenyl co-treated with 2,4,5,2',4',5'-hexachlorobiphenyl co-treated with PCB 180] results in decreased expression of GPX4 mRNA (PMID 25510870)
- [the compound co-treated with 2,5,2',5'-tetrachlorobiphenyl co-treated with 2,4,5,2',5'-pentachlorobiphenyl co-treated with 2,2',3',4,4',5-hexachlorobiphenyl co-treated with 2,4,5,2',4',5'-hexachlorobiphenyl co-treated with PCB 180] results in decreased expression of GPX6 mRNA (PMID 25510870)
- [the compound co-treated with 2,5,2',5'-tetrachlorobiphenyl co-treated with 2,4,5,2',5'-pentachlorobiphenyl co-treated with 2,2',3',4,4',5-hexachlorobiphenyl co-treated with 2,4,5,2',4',5'-hexachlorobiphenyl co-treated with PCB 180] results in decreased expression of GRAMD2A mRNA (PMID 25510870)
- [the compound co-treated with 2,5,2',5'-tetrachlorobiphenyl co-treated with 2,4,5,2',5'-pentachlorobiphenyl co-treated with 2,2',3',4,4',5-hexachlorobiphenyl co-treated with 2,4,5,2',4',5'-hexachlorobiphenyl co-treated with PCB 180] results in increased expression of GRAP2 mRNA (PMID 25510870)
- [the compound co-treated with 2,5,2',5'-tetrachlorobiphenyl co-treated with 2,4,5,2',5'-pentachlorobiphenyl co-treated with 2,2',3',4,4',5-hexachlorobiphenyl co-treated with 2,4,5,2',4',5'-hexachlorobiphenyl co-treated with PCB 180] results in increased expression of GREB1 mRNA (PMID 25510870)
- [the compound co-treated with 2,5,2',5'-tetrachlorobiphenyl co-treated with 2,4,5,2',5'-pentachlorobiphenyl co-treated with 2,2',3',4,4',5-hexachlorobiphenyl co-treated with 2,4,5,2',4',5'-hexachlorobiphenyl co-treated with PCB 180] results in decreased expression of GRIN2A mRNA (PMID 25510870)
- [the compound co-treated with 2,5,2',5'-tetrachlorobiphenyl co-treated with 2,4,5,2',5'-pentachlorobiphenyl co-treated with 2,2',3',4,4',5-hexachlorobiphenyl co-treated with 2,4,5,2',4',5'-hexachlorobiphenyl co-treated with PCB 180] results in increased expression of GRIN2B mRNA (PMID 25510870)
- [the compound co-treated with 2,5,2',5'-tetrachlorobiphenyl co-treated with 2,4,5,2',5'-pentachlorobiphenyl co-treated with 2,2',3',4,4',5-hexachlorobiphenyl co-treated with 2,4,5,2',4',5'-hexachlorobiphenyl co-treated with PCB 180] results in decreased expression of GRIN2C mRNA (PMID 25510870)
- [the compound co-treated with 2,5,2',5'-tetrachlorobiphenyl co-treated with 2,4,5,2',5'-pentachlorobiphenyl co-treated with 2,2',3',4,4',5-hexachlorobiphenyl co-treated with 2,4,5,2',4',5'-hexachlorobiphenyl co-treated with PCB 180] results in increased expression of GRK3 mRNA (PMID 25510870)
- [the compound co-treated with 2,5,2',5'-tetrachlorobiphenyl co-treated with 2,4,5,2',5'-pentachlorobiphenyl co-treated with 2,2',3',4,4',5-hexachlorobiphenyl co-treated with 2,4,5,2',4',5'-hexachlorobiphenyl co-treated with PCB 180] results in decreased expression of GRM5 mRNA (PMID 25510870)
- [the compound co-treated with 2,5,2',5'-tetrachlorobiphenyl co-treated with 2,4,5,2',5'-pentachlorobiphenyl co-treated with 2,2',3',4,4',5-hexachlorobiphenyl co-treated with 2,4,5,2',4',5'-hexachlorobiphenyl co-treated with PCB 180] results in increased expression of GSDMA2 mRNA (PMID 25510870)
- [the compound co-treated with 2,5,2',5'-tetrachlorobiphenyl co-treated with 2,4,5,2',5'-pentachlorobiphenyl co-treated with 2,2',3',4,4',5-hexachlorobiphenyl co-treated with 2,4,5,2',4',5'-hexachlorobiphenyl co-treated with PCB 180] results in decreased expression of GSTA4 mRNA (PMID 25510870)
- [the compound co-treated with 2,5,2',5'-tetrachlorobiphenyl co-treated with 2,4,5,2',5'-pentachlorobiphenyl co-treated with 2,2',3',4,4',5-hexachlorobiphenyl co-treated with 2,4,5,2',4',5'-hexachlorobiphenyl co-treated with PCB 180] results in decreased expression of GSTT2 mRNA (PMID 25510870)
- [the compound co-treated with 2,5,2',5'-tetrachlorobiphenyl co-treated with 2,4,5,2',5'-pentachlorobiphenyl co-treated with 2,2',3',4,4',5-hexachlorobiphenyl co-treated with 2,4,5,2',4',5'-hexachlorobiphenyl co-treated with PCB 180] results in decreased expression of GTF2A1 mRNA (PMID 25510870)
- [the compound co-treated with 2,5,2',5'-tetrachlorobiphenyl co-treated with 2,4,5,2',5'-pentachlorobiphenyl co-treated with 2,2',3',4,4',5-hexachlorobiphenyl co-treated with 2,4,5,2',4',5'-hexachlorobiphenyl co-treated with PCB 180] results in increased expression of GTSE1 mRNA (PMID 25510870)
- [the compound co-treated with 2,5,2',5'-tetrachlorobiphenyl co-treated with 2,4,5,2',5'-pentachlorobiphenyl co-treated with 2,2',3',4,4',5-hexachlorobiphenyl co-treated with 2,4,5,2',4',5'-hexachlorobiphenyl co-treated with PCB 180] results in decreased expression of GUCA1A mRNA (PMID 25510870)
- [the compound co-treated with 2,5,2',5'-tetrachlorobiphenyl co-treated with 2,4,5,2',5'-pentachlorobiphenyl co-treated with 2,2',3',4,4',5-hexachlorobiphenyl co-treated with 2,4,5,2',4',5'-hexachlorobiphenyl co-treated with PCB 180] results in increased expression of GVIN1 mRNA (PMID 25510870)
- [the compound co-treated with 2,5,2',5'-tetrachlorobiphenyl co-treated with 2,4,5,2',5'-pentachlorobiphenyl co-treated with 2,2',3',4,4',5-hexachlorobiphenyl co-treated with 2,4,5,2',4',5'-hexachlorobiphenyl co-treated with PCB 180] results in decreased expression of H2-AA mRNA (PMID 25510870)
- [the compound co-treated with 2,5,2',5'-tetrachlorobiphenyl co-treated with 2,4,5,2',5'-pentachlorobiphenyl co-treated with 2,2',3',4,4',5-hexachlorobiphenyl co-treated with 2,4,5,2',4',5'-hexachlorobiphenyl co-treated with PCB 180] results in decreased expression of H2AC19 mRNA (PMID 25510870)
- [the compound co-treated with 2,5,2',5'-tetrachlorobiphenyl co-treated with 2,4,5,2',5'-pentachlorobiphenyl co-treated with 2,2',3',4,4',5-hexachlorobiphenyl co-treated with 2,4,5,2',4',5'-hexachlorobiphenyl co-treated with PCB 180] results in decreased expression of H2AC21 mRNA (PMID 25510870)
- [the compound co-treated with 2,5,2',5'-tetrachlorobiphenyl co-treated with 2,4,5,2',5'-pentachlorobiphenyl co-treated with 2,2',3',4,4',5-hexachlorobiphenyl co-treated with 2,4,5,2',4',5'-hexachlorobiphenyl co-treated with PCB 180] results in decreased expression of H2-DMB1 mRNA (PMID 25510870)
- [the compound co-treated with 2,5,2',5'-tetrachlorobiphenyl co-treated with 2,4,5,2',5'-pentachlorobiphenyl co-treated with 2,2',3',4,4',5-hexachlorobiphenyl co-treated with 2,4,5,2',4',5'-hexachlorobiphenyl co-treated with PCB 180] results in increased expression of H2-EB2 mRNA (PMID 25510870)
- [the compound co-treated with 2,5,2',5'-tetrachlorobiphenyl co-treated with 2,4,5,2',5'-pentachlorobiphenyl co-treated with 2,2',3',4,4',5-hexachlorobiphenyl co-treated with 2,4,5,2',4',5'-hexachlorobiphenyl co-treated with PCB 180] results in increased expression of H2-M5 mRNA (PMID 25510870)
- [the compound co-treated with 2,5,2',5'-tetrachlorobiphenyl co-treated with 2,4,5,2',5'-pentachlorobiphenyl co-treated with 2,2',3',4,4',5-hexachlorobiphenyl co-treated with 2,4,5,2',4',5'-hexachlorobiphenyl co-treated with PCB 180] results in decreased expression of H2-OB mRNA (PMID 25510870)
- [the compound co-treated with 2,5,2',5'-tetrachlorobiphenyl co-treated with 2,4,5,2',5'-pentachlorobiphenyl co-treated with 2,2',3',4,4',5-hexachlorobiphenyl co-treated with 2,4,5,2',4',5'-hexachlorobiphenyl co-treated with PCB 180] results in decreased expression of H2-Q10 mRNA (PMID 25510870)
- [the compound co-treated with 2,5,2',5'-tetrachlorobiphenyl co-treated with 2,4,5,2',5'-pentachlorobiphenyl co-treated with 2,2',3',4,4',5-hexachlorobiphenyl co-treated with 2,4,5,2',4',5'-hexachlorobiphenyl co-treated with PCB 180] results in increased expression of H3C1 mRNA (PMID 25510870)
- [the compound co-treated with 2,5,2',5'-tetrachlorobiphenyl co-treated with 2,4,5,2',5'-pentachlorobiphenyl co-treated with 2,2',3',4,4',5-hexachlorobiphenyl co-treated with 2,4,5,2',4',5'-hexachlorobiphenyl co-treated with PCB 180] results in decreased expression of H4C9 mRNA (PMID 25510870)
- [the compound co-treated with 2,5,2',5'-tetrachlorobiphenyl co-treated with 2,4,5,2',5'-pentachlorobiphenyl co-treated with 2,2',3',4,4',5-hexachlorobiphenyl co-treated with 2,4,5,2',4',5'-hexachlorobiphenyl co-treated with PCB 180] results in increased expression of HAS2 mRNA (PMID 25510870)
- [the compound co-treated with 2,5,2',5'-tetrachlorobiphenyl co-treated with 2,4,5,2',5'-pentachlorobiphenyl co-treated with 2,2',3',4,4',5-hexachlorobiphenyl co-treated with 2,4,5,2',4',5'-hexachlorobiphenyl co-treated with PCB 180] results in increased expression of HASPIN mRNA (PMID 25510870)
- [the compound co-treated with 2,5,2',5'-tetrachlorobiphenyl co-treated with 2,4,5,2',5'-pentachlorobiphenyl co-treated with 2,2',3',4,4',5-hexachlorobiphenyl co-treated with 2,4,5,2',4',5'-hexachlorobiphenyl co-treated with PCB 180] results in increased expression of HCFC1 mRNA (PMID 25510870)
- [the compound co-treated with 2,5,2',5'-tetrachlorobiphenyl co-treated with 2,4,5,2',5'-pentachlorobiphenyl co-treated with 2,2',3',4,4',5-hexachlorobiphenyl co-treated with 2,4,5,2',4',5'-hexachlorobiphenyl co-treated with PCB 180] results in increased expression of HCN3 mRNA (PMID 25510870)
- [the compound co-treated with 2,5,2',5'-tetrachlorobiphenyl co-treated with 2,4,5,2',5'-pentachlorobiphenyl co-treated with 2,2',3',4,4',5-hexachlorobiphenyl co-treated with 2,4,5,2',4',5'-hexachlorobiphenyl co-treated with PCB 180] results in decreased expression of HCRTR1 mRNA (PMID 25510870)
- [the compound co-treated with 2,5,2',5'-tetrachlorobiphenyl co-treated with 2,4,5,2',5'-pentachlorobiphenyl co-treated with 2,2',3',4,4',5-hexachlorobiphenyl co-treated with 2,4,5,2',4',5'-hexachlorobiphenyl co-treated with PCB 180] results in decreased expression of HDHD2 mRNA (PMID 25510870)
- [the compound co-treated with 2,5,2',5'-tetrachlorobiphenyl co-treated with 2,4,5,2',5'-pentachlorobiphenyl co-treated with 2,2',3',4,4',5-hexachlorobiphenyl co-treated with 2,4,5,2',4',5'-hexachlorobiphenyl co-treated with PCB 180] results in decreased expression of HDHD3 mRNA (PMID 25510870)
- [the compound co-treated with 2,5,2',5'-tetrachlorobiphenyl co-treated with 2,4,5,2',5'-pentachlorobiphenyl co-treated with 2,2',3',4,4',5-hexachlorobiphenyl co-treated with 2,4,5,2',4',5'-hexachlorobiphenyl co-treated with PCB 180] results in increased expression of HELZ2 mRNA (PMID 25510870)
- [the compound co-treated with 2,5,2',5'-tetrachlorobiphenyl co-treated with 2,4,5,2',5'-pentachlorobiphenyl co-treated with 2,2',3',4,4',5-hexachlorobiphenyl co-treated with 2,4,5,2',4',5'-hexachlorobiphenyl co-treated with PCB 180] results in decreased expression of HES3 mRNA (PMID 25510870)

Compound: 2,4,4'-trichlorobiphenyl (MeSH C081766)
